Left side:
- 1,2-dioctanoyl-sn-glycero-3-phospho-(1D-myo-inositol-3,4,5-trisphosphate) [1,2-dioctanoyl-sn-glycero-3-phospho-(1D-myo-inositol-3,4,5-trisphosphate)(7−)]: CHEBI:83416; formula C25H43O22P4, charge -7; SMILES CCCCCCCC(=O)OC[C@H](COP(=O)([O-])O[C@H]1[C@H](O)[C@@H](OP(=O)([O-])[O-])[C@H](OP(=O)([O-])[O-])[C@@H](OP(=O)([O-])[O-])[C@H]1O)OC(=O)CCCCCCC
- H2O [water]: CHEBI:15377; formula H2O, charge 0; SMILES O
Right side:
- 1,2-dioctanoyl-sn-glycero-3-phospho-(1D-myo-inositol-4,5-bisphosphate) [1,2-dioctanoyl-sn-glycero-3-phospho-(1D-myo-inositol-4,5-bisphosphate)(5−)]: CHEBI:83419; formula C25H44O19P3, charge -5; SMILES CCCCCCCC(=O)OC[C@H](COP(=O)([O-])O[C@@H]1[C@H](O)[C@H](O)[C@@H](OP(=O)([O-])[O-])[C@H](OP(=O)([O-])[O-])[C@H]1O)OC(=O)CCCCCCC
- phosphate [hydrogenphosphate]: CHEBI:43474; formula HO4P, charge -2; SMILES O=P([O-])([O-])O
Reaction SMILES (left to right): CCCCCCCC(=O)OC[C@H](COP(=O)([O-])O[C@H]1[C@H](O)[C@@H](OP(=O)([O-])[O-])[C@H](OP(=O)([O-])[O-])[C@@H](OP(=O)([O-])[O-])[C@H]1O)OC(=O)CCCCCCC.[H]O[H]>>CCCCCCCC(=O)OC[C@H](COP(=O)([O-])O[C@@H]1[C@H](O)[C@H](O)[C@@H](OP(=O)([O-])[O-])[C@H](OP(=O)([O-])[O-])[C@H]1O)OC(=O)CCCCCCC.O=P([O-])([O-])O
Status: approved, chemically balanced.

Enzymes curated in Swiss-Prot (8 proteins, 8 organisms):
- Homo sapiens (Human): PTEN, Phosphatidylinositol 3,4,5-trisphosphate 3-phosphatase and dual-specificity protein phosphatase PTEN (P60484; physiological direction left-to-right; experimental; PMID:16824732, PMID:9593664)
- Caenorhabditis elegans: daf-18, Phosphatidylinositol 3,4,5-trisphosphate 3-phosphatase and dual-specificity protein phosphatase daf-18 (G5EE01; by similarity)
- Canis lupus familiaris (Dog) (Canis familiaris): PTEN, Phosphatidylinositol 3,4,5-trisphosphate 3-phosphatase and dual-specificity protein phosphatase PTEN (P60483; physiological direction left-to-right; by similarity)
- Dictyostelium discoideum (Social amoeba): pteN, Phosphatidylinositol 3,4,5-trisphosphate 3-phosphatase and dual-specificity protein phosphatase PTEN (Q8T9S7; physiological direction left-to-right; by similarity)
- Mus musculus (Mouse): Pten, Phosphatidylinositol 3,4,5-trisphosphate 3-phosphatase and dual-specificity protein phosphatase PTEN (O08586; physiological direction left-to-right; by similarity)
- Rattus norvegicus (Rat): Pten, Phosphatidylinositol 3,4,5-trisphosphate 3-phosphatase and dual-specificity protein phosphatase PTEN (O54857; physiological direction left-to-right; by similarity)
- Schizosaccharomyces pombe (strain 972 / ATCC 24843) (Fission yeast): ptn1, Phosphatidylinositol 3,4,5-trisphosphate 3-phosphatase ptn1 (O94526; by similarity)
- Xenopus laevis (African clawed frog): pten, Phosphatidylinositol 3,4,5-trisphosphate 3-phosphatase and dual-specificity protein phosphatase PTEN (Q9PUT6; physiological direction left-to-right; by similarity)

Literature: PMID:16824732

These participants make up RHEA:43552: 1,2-dioctanoyl-sn-glycero-3-phospho-(1D-myo-inositol-3,4,5-trisphosphate) + H2O = 1,2-dioctanoyl-sn-glycero-3-phospho-(1D-myo-inositol-4,5-bisphosphate) + phosphate
Gene Ontology function: GO:0016314 phosphatidylinositol-3,4,5-trisphosphate 3-phosphatase activity
Specific form of: a 1,2-diacyl-sn-glycero-3-phospho-(1D-myo-inositol-3,4,5-trisphosphate) + H2O = a 1,2-diacyl-sn-glycero-3-phospho-(1D-myo-inositol-4,5-bisphosphate) + phosphate (RHEA:25017)
